Thbs3 (MGI:MGI:98739)
GO-CAM causal activity model. Organism: Mus musculus.

Annotated activities:
- Thbs3 has heparin binding [PMID 8288588]
- Thbs3 acts causally upstream of or within growth plate cartilage development [PMID 18467703]
- Thbs3 acts causally upstream of or within ossification involved in bone maturation [PMID 15964815]
- Thbs3 acts causally upstream of or within bone trabecula formation [PMID 15964815]